Signalling family: PERIOSTIN signalling
Organism: Homo sapiens
Source: CellChatDB v2

Ligand -> receptor pairs (+ joins subunits):
- POSTN -> ITGAV+ITGB3 (secreted signaling; PMID 26721738)
- POSTN -> ITGAV+ITGB5 (secreted signaling; PMID 26721738)

Ligand-side genes: POSTN (Periostin)
Receptor genes: ITGAV (Integrin alpha-V); ITGB3 (Integrin beta-3); ITGB5 (Integrin beta-5)